methanogenesis from dimethylsulfide

Source: MetaCyc pathway diagram

Processes:
1. H+ + a [Co(I) methanethiol-specific corrinoid protein] + dimethyl sulfide <=> methanethiol + a [methyl-Co(III) methanethiol-specific corrinoid protein]
   catalysed by: MtsA (needs or is activated by Zn2+, methionol)
2. a [Co(I) methanethiol-specific corrinoid protein] + H+ + methyl-CoM <=> a [methyl-Co(III) methanethiol-specific corrinoid protein] + coenzyme M
   catalysed by: MtsA (needs or is activated by Zn2+); MtpA

Identifier: PWY-5258
